# Pumiloside <=> Deoxypumiloside
KEGG reaction R08489

## Equation
Pumiloside <=> Deoxypumiloside

## Compounds
  Pumiloside (C16723, C26H28N2O9)
  Deoxypumiloside (C16725, C26H28N2O8)

## Substrate-product pairs
  Pumiloside / Deoxypumiloside (RC02290)

## Pathways
  Biosynthesis of various alkaloids (map00996)

## Comment
  oxidoreduction
  incomplete reaction
